MNXR160808: Phosphatidylinositol-4-phosphate 5-phosphatase (16:1(9Z)/16:0)

Reaction: 1-Phosphatidyl-1D-myo-inositol 4,5-bisphosphate(16:1(9Z)/16:0) (MNXM1093651) + H2O (WATER) = 1-Phosphatidyl-1D-myo-inositol 4-phosphate(16:1(9Z)/16:0) (MNXM1093669) + phosphate (MNXM9)
Not balanced or not checked.
Compounds:
- 1-Phosphatidyl-1D-myo-inositol 4,5-bisphosphate(16:1(9Z)/16:0) (MNXM1093651; biggM:pail45p1619Z160)
- H2O (WATER; mnx:WATER), H2O, charge 0, SMILES [H]O[H]
- 1-Phosphatidyl-1D-myo-inositol 4-phosphate(16:1(9Z)/16:0) (MNXM1093669; biggM:pail4p1619Z160)
- phosphate (MNXM9; chebi:43474), HO4P, charge -2, SMILES [H]OP(=O)([O-])[O-]

The same reaction in each source database:
- BiGG PIP5P_HDE_PALM_c (Phosphatidylinositol-4-phosphate 5-phosphatase (16:1(9Z)/16:0)): Phosphate + 1-Phosphatidyl-1D-myo-inositol 4-phosphate(16:1(9Z)/16:0) = H2O H2O + 1-Phosphatidyl-1D-myo-inositol 4,5-bisphosphate(16:1(9Z)/16:0)
